Organism: Mus musculus

Ligands in cell-cell communication lists:
- Slc32a1+Gad1: listed by CellChatDB v2; GABA-A signalling; non-protein signaling; PMID 34417930, 23038269
- Slc32a1+Gad2: listed by CellChatDB v2; GABA-A signalling; non-protein signaling; PMID 34417930, 23038269
- Slc6a1+Gad1: listed by CellChatDB v2; GABA-A signalling; non-protein signaling; PMID 34417930, 23038269
- Slc6a1+Gad2: listed by CellChatDB v2; GABA-A signalling; non-protein signaling; PMID 34417930, 23038269
- Slc6a11+Gad1: listed by CellChatDB v2; GABA-A signalling; non-protein signaling; PMID 34417930, 23038269
- Slc6a11+Gad2: listed by CellChatDB v2; GABA-A signalling; non-protein signaling; PMID 34417930, 23038269
- Slc6a12+Gad1: listed by CellChatDB v2; GABA-A signalling; non-protein signaling; PMID 34417930, 23038269
- Slc6a12+Gad2: listed by CellChatDB v2; GABA-A signalling; non-protein signaling; PMID 34417930, 23038269
- Slc6a13+Gad1: listed by CellChatDB v2; GABA-A signalling; non-protein signaling; PMID 34417930, 23038269
- Slc6a13+Gad2: listed by CellChatDB v2; GABA-A signalling; non-protein signaling; PMID 34417930, 23038269
- Slc6a6+Gad1: listed by CellChatDB v2; GABA-A signalling; non-protein signaling; PMID 34417930, 23038269
- Slc6a6+Gad2: listed by CellChatDB v2; GABA-A signalling; non-protein signaling; PMID 34417930, 23038269
- Slc6a8+Gad1: listed by CellChatDB v2; GABA-A signalling; non-protein signaling; PMID 34417930, 23038269
- Slc6a8+Gad2: listed by CellChatDB v2; GABA-A signalling; non-protein signaling; PMID 34417930, 23038269

Receptor: Gabra4+Gabrb3+Gabrg2